maleamate amidohydrolase
EC 3.5.1.107
Class: Hydrolases > Acting on carbon-nitrogen bonds, other than peptide bonds > In linear amides
Systematic name: maleamate amidohydrolase
Also called: NicF

[Reaction]
  maleamate + H2O = maleate + NH3

[Reactions in KEGG]
  Maleic acid + Ammonia <=> Maleamate + H2O (R03540)

[Substrates]
  maleamate; H2O

[Products]
  maleate; NH3

[Pathways]
  Nicotinate and nicotinamide metabolism (map00760)
  Metabolic pathways (map01100)
  Microbial metabolism in diverse environments (map01120)

[Comment]
  The reaction is involved in the aerobic catabolism of nicotinic acid.

[Orthologs]
  maleamate amidohydrolase (nicF, K13995)

[History]
  EC 3.5.1.107 created 2010

[References]
  Jimenez JI et al. Deciphering the genetic determinants for aerobic nicotinic acid degradation: the nic cluster from Pseudomonas putida KT2440. Proc Natl Acad Sci U S A 105:11329-34 (2008) PMID:18678916
